Text mining of the figure suggests these Homo sapiens genes: MCU, VDAC3, BCL2, STIM1, ORAI1, CASP3, SRC, CD36

Caption: The molecular mechanisms associated with the elevation of Ca2+ signaling mediated by HBX. In detail, HBX promotes the elevation of cellular Ca2+ levels by interacting with ORAI1, which can bind to STIM1 and enhance the flow of Ca2+ into the cytosol. HBX increases the ER stress, which is associated with the release of Ca2+ from the ER. Furthermore, the viral protein enhances the outflow of Ca2+ from the ER through the activation of IP3R by increasing CD36, the molecules can activate Src pathway and induce the production of IP3 to interact with IP3R and then activate IP3R. In addition, the interaction of HBX and Bcl2 maybe also contribute to the activation of IP3R. The chimeric HBX/SERCA1 inhibits the function of SERCA to facilitate the flow of Ca2+ signaling into ER. The viral protein may enhance the move of Ca2+ into mitochondria by interacting with VDAC3, which could bind to MCU to facilitate Ca2+ inflow. HBX also promotes the outflow of Ca2+ from mitochondria by regulating mNCX and mPTP. Besides these, HBX perturbs intracellular Ca2+ outflow to outside of the cells by targeting Casp3, which could cleave PMCA. Ca2+ , calcium; ER: endoplasmic reticulum; PMCA, plasma membrane Ca2+ ATPase; SERCA, sarco/endoplasmic reticulum ATPase; IP3, inositol 1,4,5- triphosphate; IP3R, inositol 1,4,5-trisphosphate receptor; VDAC, voltage-dependent anion channel; MCU, mitochondrial Ca2+ uniporter; mNCX, mitochondrial Na+ /Ca2+ exchanger; mPTP, mitochondrial permeability transition pore; STIM1, stromal interaction molecule protein 1; Casp3: Caspase-3
Paper: Calcium signaling in hepatitis B virus infection and its potential as a therapeutic target. Fanyun Kong, et al. Cell Commun Signal. 2021;19:82. PMC8349099, F1
Pathway figure: Calcium signaling in hepatitis B virus infection and its potential as a therapeutic target
